Homer3: innate immunity interactions
Curated in InnateDB. Organism: Mus musculus.

- Homer3 interacts with Tal1 (physical association; Homer3 dna). chromatin immunoprecipitation assay, hematopoietic progenitor cell, hematopoietic cell line, PMID 19346495